Text mining of the figure suggests these Homo sapiens genes: EPO, STAT1, GRB2, SHE, STAT3, BTG1, EPOR

Caption: Erythropoietin receptor and signaling pathways. The structure of the receptor dimer is outlined; docking sites for several intracellular proteins are marked with P and linked with black-dotted arrow to individual pathway components. Positive interactions are presented with full black arrows, negative with dotted red.
Paper: Erythropoietin and Cancer: The Unintended Consequences of Anemia Correction. Nataša Debeljak, et al. Front Immunol. 2014;5:563. PMC4227521, Figure 1
Pathway figure: Erythropoietin receptor and signaling pathways
